# PABPC1L
Organism: Homo sapiens
Identifier: Q4VXU2
Protein name: Polyadenylate-binding protein 1-like

Regulation collected from pathway and interaction resources:
1. FOXP3 (Forkhead box protein P3) regulates transcription of PABPC1L [HTRIdb; PMID 20554955]

Intercellular roles and location: intracellular